Equation: D-glutamine + D-glutamate = gamma-D-glutamyl-D-glutamate + NH4(+)
Left side:
- D-glutamine [D-glutamine zwitterion]: CHEBI:58000; formula C5H10N2O3, charge 0; SMILES NC(=O)CC[C@@H]([NH3+])C(=O)[O-]
- D-glutamate [D-glutamate(1−)]: CHEBI:29986; formula C5H8NO4, charge -1; SMILES [NH3+][C@H](CCC(=O)[O-])C(=O)[O-]
Right side:
- gamma-D-glutamyl-D-glutamate [D-γ-glutamyl-D-glutamate(2−)]: CHEBI:71681; formula C10H14N2O7, charge -2; SMILES [NH3+][C@H](CCC(=O)N[C@H](CCC(=O)[O-])C(=O)[O-])C(=O)[O-]
- NH4(+) [ammonium]: CHEBI:28938; formula H4N, charge 1; SMILES [NH4+]
Reaction SMILES (left to right): NC(=O)CC[C@@H]([NH3+])C(=O)[O-].[NH3+][C@H](CCC(=O)[O-])C(=O)[O-]>>[NH3+][C@H](CCC(=O)N[C@H](CCC(=O)[O-])C(=O)[O-])C(=O)[O-].[H][N+]([H])([H])[H]
Status: approved, chemically balanced.

Literature: PMID:13233245, PMID:13201582

Enzyme classification: EC 2.3.2.1, D-glutamyltransferase
Gene Ontology function: GO:0047823 D-glutamyltransferase activity
Cross-references: MetaCyc D-GLUTAMYLTRANSFERASE-RXN; KEGG R04011
Rhea entry RHEA:35623.
